uncharacterized protein
KEGG ortholog K07070

## Functional classification
- KEGG Orthology (KO) > Not Included in Pathway or Brite > Poorly characterized > Function unknown

## Genes in model organisms
- Escherichia coli K-12 MG1655: yheV
- Pseudomonas aeruginosa PAO1: PA0068

## Cross-references
- COG: COG3529
